Organism: Homo sapiens
Source: miRTarBase
Content: experimentally tested microRNA to target interactions; genes are those of the organism named

Weak evidence from HITS-CLIP, PMID 19536157 (4):
- FAM193A (family with sequence similarity 193 member A)
- GMDS (GDP-mannose 4,6-dehydratase)
- MAPK8IP2 (mitogen-activated protein kinase 8 interacting protein 2)
- VPS18 (VPS18 core subunit of CORVET and HOPS complexes)

Weak evidence from HITS-CLIP, PMID 23313552 (2):
RNF144B SCAMP3

Weak evidence from HITS-CLIP, PMID 23824327 (8):
- PCDHB2 (protocadherin beta 2)
- LEPROTL1 (leptin receptor overlapping transcript like 1)
- LYRM4 (LYR motif containing 4)
- OLR1 (oxidized low density lipoprotein receptor 1)
- BHMT2 (betaine--homocysteine S-methyltransferase 2)
- SLC9A7 (solute carrier family 9 member A7)
- RSBN1L (round spermatid basic protein 1 like)
- SHISA2 (shisa family member 2)

Weak evidence from PAR-CLIP, PMID 20371350 (3):
FSCN1 MARVELD1 SKI

Weak evidence from PAR-CLIP, PMID 21572407 (1):
ENTPD5

Weak evidence from PAR-CLIP, PMID 22012620 (1):
- SIGLEC12 (sialic acid binding Ig like lectin 12)

Weak evidence from PAR-CLIP, PMID 22100165 (2):
CBARP, XPO6

Weak evidence from PAR-CLIP, PMID 23446348 (3):
ATG2A, CASP16P, PITX3

Weak evidence from PAR-CLIP, PMID 23592263 (37):
ASCL2 BICDL1 C10orf55 C3orf36 CLCN7 DPF1 ENG FAM43A FEM1A FXYD1 GPAT4 H2AX KCNK3 MELTF MIDN MINK1 MSC NANOS1 NEUROD2 NRGN OTUB1 POU3F1 POU3F3 RAB11B RASD1
RXRB SESTD1 SLITRK5 ST7L STMN3 SYNGR1 TACC3 THSD4 TULP1 UNK VPS51 WSCD1

Weak evidence from PAR-CLIP, PMID 24398324 (5):
- MAPK8IP3 (mitogen-activated protein kinase 8 interacting protein 3)
- MSI1 (musashi RNA binding protein 1)
- PCGF3 (polycomb group ring finger 3)
- SLC10A7 (solute carrier family 10 member 7)
- ZNF385A (zinc finger protein 385A)

Weak evidence from PAR-CLIP, PMID 26701625 (31):
- ZNF516 (zinc finger protein 516)
- PHACTR4 (phosphatase and actin regulator 4)
- CSK (C-terminal Src kinase)
- GNAI2 (G protein subunit alpha i2)
- GMEB2 (glucocorticoid modulatory element binding protein 2)
- TPM3 (tropomyosin 3)
- RPL28 (ribosomal protein L28)
- AMH (anti-Mullerian hormone)
- LSP1 (lymphocyte specific protein 1)
- SPATA2 (spermatogenesis associated 2)
- UQCC3 (ubiquinol-cytochrome c reductase complex assembly factor 3)
- CDKN1A (cyclin dependent kinase inhibitor 1A)
- FOXK1 (forkhead box K1)
- RUNX3 (RUNX family transcription factor 3)
- REPIN1 (replication initiator 1)
- BCL9L (BCL9 like)
- SLC7A5 (solute carrier family 7 member 5)
- SBK1 (SH3 domain binding kinase 1)
- SBF1 (SET binding factor 1)
- MRPL44 (mitochondrial ribosomal protein L44)
- MTA1 (metastasis associated 1)
- ASB16 (ankyrin repeat and SOCS box containing 16)
- GATAD2A (GATA zinc finger domain containing 2A)
- RHOB (ras homolog family member B)
- NACC1 (nucleus accumbens associated 1)
- PBX2 (PBX homeobox 2)
- ZBTB7B (zinc finger and BTB domain containing 7B)
- REXO1 (RNA exonuclease 1 homolog)
- ZCCHC3 (zinc finger CCHC-type containing 3)
- CBX8 (chromobox 8)
- SLC39A11 (solute carrier family 39 member 11)

Weak evidence from PAR-CLIP, PMID 27292025 (3):
POGLUT3, SALL4, TOR4A

microRNA: hsa-miR-3180
